Rps6ka1
Rattus norvegicus, iPTMnet

Note: the organism is that of the substrates

Substrates (phosphorylation sites) (1):
- L1cam (L1 cell adhesion molecule): S1154 (SIGNOR); PMID 8663493
